MNXR179858: R_coproporphyrinogen_III_S_adenosyl_L_methionine_oxidoreductase_decarboxylating_

Reaction: 5'-deoxyadenosine (MNXM1103313) + 2 CO2 (MNXM13) + protoporphyrinogen IX (MNXM351) + L-methionine (MNXM738804) = S-adenosyl-L-methionine (MNXM1363767) + coproporphyrinogen III (MNXM735625)
Not balanced or not checked.
Compounds:
- 5'-deoxyadenosine (MNXM1103313; chebi:17319), C10H13N5O3, charge 0, SMILES C[C@H]1O[C@@H](N2C=NC3=C2N=CN=C3N)[C@H](O)[C@@H]1O
- CO2 (MNXM13; chebi:16526), CO2, charge 0, SMILES O=C=O
- protoporphyrinogen IX (MNXM351; chebi:57307), C34H38N4O4, charge -2, SMILES C=CC1=C2CC3=C(C)C(C=C)=C(CC4=C(C)C(CCC(=O)[O-])=C(CC5=C(CCC(=O)[O-])C(C)=C(CC(=C1C)N2)N5)N4)N3
- L-methionine (MNXM738804; chebi:57844), C5H11NO2S, charge 0, SMILES CSCC[C@H]([NH3+])C(=O)[O-]
- S-adenosyl-L-methionine (MNXM1363767; chebi:59789), C15H23N6O5S, charge 1, SMILES C[S+](CC[C@H]([NH3+])C(=O)[O-])C[C@H]1O[C@@H](N2C=NC3=C2N=CN=C3N)[C@H](O)[C@@H]1O
- coproporphyrinogen III (MNXM735625; chebi:57309), C36H40N4O8, charge -4, SMILES CC1=C2CC3=C(C)C(CCC(=O)[O-])=C(CC4=C(CCC(=O)[O-])C(C)=C(CC5=C(CCC(=O)[O-])C(C)=C(CC(=C1CCC(=O)[O-])N2)N5)N4)N3

The same reaction in each source database:
- ModelSEED rxn31515 (R_coproporphyrinogen_III_S_adenosyl_L_methionine_oxidoreductase_decarboxylating_; R_R06895_c): S-Adenosyl-L-methionine + CoproporphyrinogenIII = 2 CO2 + L-Methionine + H+ + ProtoporphyrinogenIX + 5'-Deoxyadenosine
